Reaction: (E)-cinnamate + NH4(+) = L-phenylalanine
Mass and charge balanced.
Compounds:
- (E)-cinnamate (MNXM1371727; chebi:15669), C9H7O2, charge -1, SMILES O=C([O-])/C=C/C1=CC=CC=C1
- NH4(+) (MNXM729302; chebi:28938), H4N, charge 1, SMILES [H][N+]([H])([H])[H]
- L-phenylalanine (MNXM741664; chebi:58095), C9H11NO2, charge 0, SMILES [NH3+][C@@H](CC1=CC=CC=C1)C(=O)[O-]

The same reaction in each source database:
- KEGG: L-Phenylalanine <=> trans-Cinnamate + Ammonia
- MetaCyc: L-phenylalanine => trans-cinnamate + ammonium
- Rhea: L-phenylalanine = (E)-cinnamate + NH4(+)
- SABIO-RK: L-Phenylalanine = NH3 + trans-Cinnamate
- ModelSEED: L-Phenylalanine = NH3 + (E)-Cinnamate
- VMH: L-phenylalanine => Ammonium + trans-Cinnamate

Names: L-phenylalanine ammonia-lyase (trans-cinnamate-forming); L-Phenylalanine ammonia-lyase; L-phenylalanine ammonia-lyase; PAL; Phe ammonia-lyase; Phenylalanine ammonia-lyase; R00697; phenylalanine ammonia-lyase; phenylalanine ammonium-lyase; phenylalanine deaminase; PHEAL; rxn509_x; rxn509_v; rxn509_r; rxn509_p; tyrosine ammonia-lyase; phenylalanine/tyrosine ammonia-lyase
EC numbers: 4.3.1.23 (tyrosine ammonia-lyase); 4.3.1.24 (phenylalanine ammonia-lyase); 4.3.1.25 (phenylalanine/tyrosine ammonia-lyase); 4.3.1.5 (Transferred entry: 4.3.1.23, 4.3.1.24 and 4.3.1.25)
Source identifiers: KEGG R00697, MetaCyc PHENYLALANINE-AMMONIA-LYASE-RXN, Rhea 21384, SABIO-RK 1076, ModelSEED rxn00495, ModelSEED rxn30552, ModelSEED rxn32185, ModelSEED rxn32187, ModelSEED rxn32189, ModelSEED rxn32193, VMH PhAL
MetaNetX MNXR106649
